LST4
Saccharomyces cerevisiae S288C, Gene Ontology annotations (SGD)

Regulator gene: S000001659, Lst4p

Regulated targets (1):
- GTR2 (S000003395), Gtr2p: target of GTPase activator activity, direct assay, PMID 26387955
